RHEA:75107: 32-hydroxylanosterol + reduced [NADPH--hemoprotein reductase] + O2 = 32-oxolanosterol + oxidized [NADPH--hemoprotein reductase] + 2 H2O + H(+)

Left side:
- 32-hydroxylanosterol: CHEBI:166806; formula C30H50O2, charge 0; SMILES CC(C)=CCC[C@@H](C)[C@H]1CC[C@@]2(CO)C3=C(CC[C@]12C)[C@@]1(C)CC[C@H](O)C(C)(C)[C@@H]1CC3
- reduced [NADPH--hemoprotein reductase]: GENERIC:11964; reactive part FMNH2 (CHEBI:57618)
- O2 [dioxygen]: CHEBI:15379; formula O2, charge 0; SMILES O=O
Right side:
- 32-oxolanosterol [4,4-Dimethyl-14a-formyl-5alpha-cholesta-8,24-dien-3beta-ol]: CHEBI:166681; formula C30H48O2, charge 0; SMILES CC(C)=CCC[C@@H](C)[C@H]1CC[C@@]2(C=O)C3=C(CC[C@]12C)[C@@]1(C)CC[C@H](O)C(C)(C)[C@@H]1CC3
- oxidized [NADPH--hemoprotein reductase]: GENERIC:11965; reactive part FMN (CHEBI:58210)
- H(+) [hydron]: CHEBI:15378; formula H, charge 1; SMILES [H+]
- 2 x H2O [water]: CHEBI:15377; formula H2O, charge 0; SMILES O
Reaction SMILES (left to right): [H][C@@]12CCC3=C(CC[C@@]4(C)[C@@]3(CO)CC[C@]4([H])[C@H](C)CCC=C(C)C)[C@@]1(C)CC[C@H](O)C2(C)C.CC1=C(C)C=C2C(=C1)NC1=C(NC(=O)NC1=O)N2C[C@H](O)[C@H](O)[C@H](O)COP(=O)([O-])[O-].O=O>>[H][C@@]12CCC3=C(CC[C@@]4(C)[C@@]3(C=O)CC[C@]4([H])[C@H](C)CCC=C(C)C)[C@@]1(C)CC[C@H](O)C2(C)C.CC1=C(C)C=C2C(=C1)/N=C1/C(=O)[N-]C(=O)N=C1N2C[C@H](O)[C@H](O)[C@H](O)COP(=O)([O-])[O-].[H]O[H].[H]O[H].[H+]
Status: approved, chemically balanced.
Cross-references: MetaCyc RXN66-304
Comment: RHEA:75107 part of RHEA:25286
Specific form of: a 14alpha-hydroxymethyl steroid + reduced [NADPH--hemoprotein reductase] + O2 = a 14alpha-formyl steroid + oxidized [NADPH--hemoprotein reductase] + 2 H2O + H(+) (RHEA:68064)

Enzymes curated in Swiss-Prot (30 proteins, 26 organisms):
- Aspergillus flavus (strain ATCC 200026 / FGSC A1120 / IAM 13836 / NRRL 3357 / JCM 12722 / SRRC 167): cyp51A, Sterol 14-alpha demethylase (B8N2C8; physiological direction left-to-right; by similarity); cyp51B, Sterol 14-alpha demethylase (B8NFL5; physiological direction left-to-right; by similarity); cyp51c, Sterol 14-alpha demethylase (B8NUK6; physiological direction left-to-right; by similarity)
- Aspergillus fumigatus (strain ATCC MYA-4609 / CBS 101355 / FGSC A1100 / Af293) (Neosartorya fumigata): cyp51B, Sterol 14-alpha demethylase cyp51B (E9QY26; physiological direction left-to-right; curator inference; PMID:26269599); cyp51A, Sterol 14-alpha demethylase cyp51A (Q4WNT5; physiological direction left-to-right; by similarity)
- Aspergillus nomiae NRRL (strain ATCC 15546 / NRRL 13137 / CBS 260.88 / M93): rstn2, Sterol 14-alpha demethylase rstn2 (A0A0L1JEW4; physiological direction left-to-right; by similarity)
- Aspergillus sclerotiorum: resB, Sterol 14-alpha demethylase resB (P0DXU9; physiological direction left-to-right; by similarity)
- Bos taurus (Bovine): CYP51A1, Lanosterol 14-alpha demethylase (Q4PJW3; physiological direction left-to-right; by similarity)
- Candida albicans (strain SC5314 / ATCC MYA-2876) (Yeast): ERG11, Lanosterol 14-alpha demethylase (P10613; physiological direction left-to-right; by similarity)
- Candida glabrata (strain ATCC 2001 / BCRC 20586 / JCM 3761 / NBRC 0622 / NRRL Y-65 / CBS 138) (Yeast) (Nakaseomyces glabratus): ERG11, Lanosterol 14-alpha demethylase (P50859; physiological direction left-to-right; by similarity)
- Candida tropicalis (Yeast): ERG11, Lanosterol 14-alpha demethylase (P14263; physiological direction left-to-right; by similarity)
- Cunninghamella elegans: CYP51, Lanosterol 14-alpha demethylase (Q9UVC3; physiological direction left-to-right; by similarity)
- Danio rerio (Zebrafish) (Brachydanio rerio): cyp51, Lanosterol 14-alpha demethylase (Q1JPY5; physiological direction left-to-right; curator inference; PMID:24361620)
- Dictyostelium discoideum (Social amoeba): cyp51, Probable lanosterol 14-alpha demethylase (Q1ZXH9; physiological direction left-to-right; by similarity)
- Eremothecium gossypii (strain ATCC 10895 / CBS 109.51 / FGSC 9923 / NRRL Y-1056) (Yeast) (Ashbya gossypii): ERG11, Lanosterol 14-alpha demethylase (Q759W0; physiological direction left-to-right; by similarity)
- Erysiphe necator (Grape powdery mildew) (Uncinula necator): CYP51, Eburicol 14-alpha-demethylase (O14442; physiological direction left-to-right; by similarity)
- Gibberella zeae (strain ATCC MYA-4620 / CBS 123657 / FGSC 9075 / NRRL 31084 / PH-1) (Wheat head blight fungus) (Fusarium graminearum): CYP51B, Sterol 14-alpha demethylase CYP51A (I1RBR4; physiological direction left-to-right; by similarity); CYP51A, Sterol 14-alpha demethylase CYP51A (I1RJR2; physiological direction left-to-right; by similarity)
- Homo sapiens (Human): CYP51A1, Lanosterol 14-alpha demethylase (Q16850; physiological direction left-to-right; by similarity)
- Macaca fascicularis (Crab-eating macaque) (Cynomolgus monkey): CYP51A1, Lanosterol 14-alpha demethylase (Q4R8S6; physiological direction left-to-right; by similarity)
- Mus musculus (Mouse): Cyp51a1, Lanosterol 14-alpha demethylase (Q8K0C4; physiological direction left-to-right; by similarity)
- Mycosarcoma maydis (Corn smut fungus) (Ustilago maydis): ERG11, Lanosterol 14-alpha demethylase (P49602; physiological direction left-to-right; by similarity)
- Penicillium italicum (Blue mold): CYP51, Eburicol 14-alpha-demethylase (Q12664; physiological direction left-to-right; by similarity)
- Pichia kudriavzevii (Yeast) (Issatchenkia orientalis): CYP51, Lanosterol 14-alpha demethylase (Q02315; physiological direction left-to-right; by similarity)
- Pongo abelii (Sumatran orangutan) (Pongo pygmaeus abelii): CYP51A1, Lanosterol 14-alpha demethylase (Q5RE72; physiological direction left-to-right; by similarity)
- Pyrenophora dematioidea (Helminthosporium dematioideum): ORF1, Sterol 14-alpha demethylase (P0DXV0; physiological direction left-to-right; by similarity)
- Rattus norvegicus (Rat): Cyp51a1, Lanosterol 14-alpha demethylase (Q64654; physiological direction left-to-right; curator inference; PMID:3782148)
- Saccharomyces cerevisiae (strain ATCC 204508 / S288c) (Baker's yeast): ERG11, Lanosterol 14-alpha demethylase CYP51 (P10614; physiological direction left-to-right; curator inference; PMID:3543000)
- Schizosaccharomyces pombe (strain 972 / ATCC 24843) (Fission yeast): erg11, Lanosterol 14-alpha demethylase erg11 (Q09736; physiological direction left-to-right; by similarity)
- Sus scrofa (Pig): CYP51A1, Lanosterol 14-alpha demethylase (O46420; physiological direction left-to-right; by similarity)

Literature: PMID:23583456, PMID:3782148, PMID:3543000
